Organism: Homo sapiens

Regulation collected from pathway and interaction resources:
- ATM (Serine-protein kinase ATM) acts on [this gene product] [SPIKE; PMID 17525332]
- AR (Androgen receptor) regulates transcription of [this gene product] [HTRIdb; PMID 20610535]
- FOXP3 (Forkhead box protein P3) regulates transcription of [this gene product] [HTRIdb; PMID 20554955]

Intercellular roles and location: intracellular

Target: KRBA2
Identifier: Q6ZNG9
Protein name: KRAB domain-containing protein 2